RWDD3 (RWD domain containing 3)
Signalling relations curated in SPIKE. Organism: Homo sapiens.

Interacts with: HIF1A (IP) [PMID 17956732]; SUMO1 (IP) [PMID 17956732]; UBE2I [PMID 17956732]; NFKBIA (IP) [PMID 17956732]